NRG1: pathway-derived functional interactions
Reactome functional interaction network. Organism: Homo sapiens.

- NRG1 acts on [activation, catalysis] HRAS, KRAS, NRAS.
- NRG1 acts on [activation, same complex] JAK2.
- NRG1 acts on [activation] DOCK7, MAP2K1, MAPK1, MAPK3, MAPK8, STAT5A, STAT5B.
- NRG1 acts on [catalysis, inhibition, same complex, shared input] ERBB2.
- NRG1 acts on [catalysis, same complex, shared input] RPS27A, UBA52, UBB, UBC.
- NRG1 acts on and is acted on by [activation] PRKACA.
- NRG1 acts on and is inhibited (-) by [activation, inhibition] PTPN11.
- NRG1 inhibits (-) [inhibition] ACTN2, CAMK2A, CAMK2B, DLG1, DLG2, DLG3, GRIN1, GRIN2A, LRRC7, NEFL.
- NRG1 inhibits (-) and is acted on by [activation, inhibition] DLG4.
- NRG1 inhibits (-) and is acted on by [catalysis, inhibition] SRC.
- NRG1 is acted on by [activation, catalysis] ADAM17.
- NRG1 is acted on by [activation, same complex, shared input] RNF41.
- NRG1 is acted on by [activation] IL1RAP, IL1RL1, IL33, IRAK1, IRAK4, ITCH, LRIG1, MYD88, TRAF6, WWP1.
- NRG1 is acted on by [expression control] CTCF.
- NRG1 is functionally linked, without direction, to [activation, inhibition] GRIN2B.
- NRG1 is functionally linked, without direction, to [catalysis, inhibition] PTPN12.
- NRG1 is functionally linked, without direction, to [same complex, shared input] BTC, CSK, DIAPH1, EGF, EGFR, ERBB3, ERBB4, EREG, FYN, GPC1, GRB2, GRB7, HBEGF, MATK, MEMO1, NRG2, NRG4, PIK3CA, PIK3R1, PTK6, RHOA, SHC1, SOS1.
- NRG1 is inhibited by (-) [inhibition, shared input] CDC37, ERBIN, HSP90AA1.